Bile Acids and Salts
Macaca fascicularis, Comparative Toxicogenomics Database, MeSH D001647

Interactions in context:
- FGF19 protein affects the chemical synthesis of and affects the secretion of and affects the uptake of Bile Acids and Salts (PMID 22268002)
